MNXR200907: reaction in the MetaNetX namespace

Reaction: 2 reduced [NADPH--hemoprotein reductase] (MNXM1090405) + gamma-terpinene (MNXM5764) + 2 O2 (MNXM735438) = 2 oxidized [NADPH--hemoprotein reductase] (MNXM1090406) + carvacrol (MNXM45733) + 3 H2O (WATER)
Not balanced or not checked.
Compounds:
- reduced [NADPH--hemoprotein reductase] (MNXM1090405; rheaG:11964)
- gamma-terpinene (MNXM5764; chebi:10577), C10H16, charge 0, SMILES CC1=CCC(C(C)C)=CC1
- O2 (MNXM735438; chebi:15379), O2, charge 0, SMILES O=O
- oxidized [NADPH--hemoprotein reductase] (MNXM1090406; rheaG:11965)
- carvacrol (MNXM45733; chebi:3440), C10H14O, charge 0, SMILES CC1=CC=C(C(C)C)C=C1O
- H2O (WATER; mnx:WATER), H2O, charge 0, SMILES [H]O[H]

The same reaction in each source database:
- Rhea 67404: gamma-terpinene + 2 reduced [NADPH--hemoprotein reductase] + 2 O2 = carvacrol + 2 oxidized [NADPH--hemoprotein reductase] + 3 H2O + 2 H(+)
